SynGO synapse annotation of Phactr1
GO-CAM causal activity model. Organism: Rattus norvegicus.
Rationale: "The cytoskeletal regulator Phactr1 is a neuronally enriched PP1 cofactor that is controlled by G-actin. Structural analysis showed that Phactr1 binding remodels PP1's hydrophobic groove, creating a new composite surface adjacent to the catalytic site." Authors identify substrates for Phactr1/PP1 (to be dephosphorylated), their specificities and elucidate the 3D structures for respective complexes. Specifically for synapses; rat hippocampal neurons that were transfected with plasmids overexpressing Phactr1 mutants exhibited abnormal dendritic spine morphology (Figure 3, supplement 2). The overexpressed Phactr1XXX is an activated Phactr1 derivative that constitutively forms the Phactr1/PP1 complex and induces F-actin rearrangements in NIH3T3 fibroblasts (Wiezlak et al., 2012. PMID:22976292). Authors discuss: "We identified multiple Phactr1-dependent substrates in hippocampal neurons. Several of these, including IRSp53 and spectrin αII, are dephosphorylated during long-term potentiation (LTP) (Li et al., 2016), and IRSp53-null mice exhibit deficits in hippocampal learning and memory (Bobsin and Kreienkamp, 2016; Kang et al., 2016). Moreover, dephosphorylation of cofilin is implicated in early-stage dendritic spine remodelling, along with G-actin itself (Bosch et al., 2014; Lei et al., 2017). These data suggest that rho-actin signalling to Phactr1 and the resulting protein dephosphorylations may contribute to synaptic plasticity, and indeed in humans Phactr1 mutations cause the infantile seizure condition West syndrome (Hamada et al., 2018). There may be multiple targets for rho-actin signalling to RPEL proteins in this setting, as the RPEL protein ArhGAP12 (Diring et al., 2019) also influences dendritic spine morphology (Ba et al., 2016). Future work will focus on the functional significance of neuronal rho-actin signalling to Phactr/PP1 substrates.". Experimental description: Figure 3, suppl. 2 legend: "Rat hippocampal neurons were transfected with plasmids expressing Phactr1 derivatives and GFP, fixed after 1 day and their morphology scored blindly." Exact sequence of the construct is not described, but Phactr1 sequence homology between Rat and Human is 97.07%

Annotated activities:
1. activity of Phactr1 [PMID 32975518]
   part of: regulation of modification of postsynaptic structure (occurs in glutamatergic synapse (part of hippocampal formation)) [PMID 32975518]

Gene products: Phactr1